Organism: Homo sapiens
Source: CellChatDB, pathway

Members (4):
CYSLTR1, CYSLTR2, LTB4R, LTB4R2

Category: CysLTs